Pathway figure: Post-translational modifications (PTMs) of transcription factors
Paper: Role of Transcription Factor Modifications in the Pathogenesis of Insulin Resistance. Mi-Young Kim, et al. Exp Diabetes Res. 2012;2012:716425. PMC3205681, F2
Candidate Homo sapiens genes, from OCR of the figure and alias matching: OGT, TRA, SRI, RHD, OGA, MAFA, VILL

Caption: Post-translational modifications (PTMs) of transcription factors. (a) The positions of PTM sites in the human FOXO1, SREBP-1c, and NF-κB p65 subunit.The positions of PTM sites and the implicated modifying enzymes are shown. (+) and (–) represent activation and inhibition of the transcriptional activity of transcription factors, respectively. L1-2, nuclear localization sequences; E1-3, nuclear export sequences; DBD, DNA-binding domain; TAD, transactivation domain; RHD, Rel homology domain; NLS, nuclear localization sequence; TAD, transactivation domain. (b) Regulation of FOXO1 nucleocytoplasmic shuttling and transcriptional activity by PTMs in liver. (c) Regulation of transcription factor activities by PTMs in pancreatic β cells. P, phosphate group; Ac, acetyl group; G, O-linked-N-acetylglucosamine; Ub, ubiquitin; S, SUMO; Akt, v-akt murine thymoma viral oncogene homolog 1 (also known as protein kinase B [PKB]); SGK, serum/glucocorticoid-regulated kinase; CK1, casein kinase 1; DYRK1A, dual-specificity tyrosine-phosphorylated and regulated kinase1 A; CDK2, cyclin-dependent kinase 2. PI3K, phosphoinositide-3-kinase; PDK, phosphatidylinositol-dependent protein kinase; OGT, O-linked N-acetylglucosamine (GlcNAc) transferase; MAPK1/3, mitogen-activated protein kinase 1/3; Ubc9, ubiquitin conjugating enzyme 9; p300, E1A-binding protein p300; CBP, CREB-binding protein; SIRT1, sirtuin 1; PKA, protein kinase A; cAMP, cyclic adenosine monophosphate; SIK, salt-inducible kinase; GSK-3, glycogen synthase kinase-3; JNK, c-Jun N-terminal kinase; PCAF, CBP/p300-associated factor; MSK1, mitogen/stress-activated protein kinase 1; PKCζ, protein kinase Cζ; IKK, I kappa B kinase; CK2, casein kinase 2; TBK1, tank-binding kinase 1; SOCS-1, suppressor of cytokine signaling 1; HBP, hexosamine biosynthesis pathway; OGA, O-GlcNAcase; PDX1, pancreatic and duodenal homeobox 1; NeuroD, neurogenic differentiation; MafA, v-maf (maf musculoaponeurotic fibrosarcoma) oncogene homolog A.
